STAT3 in HER2-positive breast cancer
STAT3: Key targets of growth-promoting receptor positive breast cancer. Rui-yuan Jiang, et al. Cancer Cell Int. 2024;24(NA). PMC11520424, F3

Regulation of STAT3 in HER2-positive breast cancer. In HER2-positive breast cancer, STAT3 is activated through the EGFR/Src and IL-6/JAK pathways. This leads to abnormally high-level expression of STAT3 in HER2-positive breast cancer. Currently, HER2 inhibitors (trastuzumab, pertuzumab, and lapatinib) are primarily used to treat HER2-positive breast cancer. These drugs can block STAT3 activated by the EGFR/Src pathway but cannot inhibit STAT3 activated by IL-6/JAK pathway. The sustained high level of STAT3 expression also enhances the resistance of HER2-positive breast cancer cells to HER2 treatment

Text mining of the figure suggests these Homo sapiens genes: EGF, STAT3, SRC, JAK2
